Increase, Hyperplasia (tubular epithelial cells) leads to Increase, Adenomas/carcinomas (renal tubular)
Key event relationship 786, AOP-Wiki
Upstream event: Increase, Hyperplasia (tubular epithelial cells)
Downstream event: Increase, Adenomas/carcinomas (renal tubular)

Part of:
- Cytotoxicity leading to renal tubular adenomas and carcinomas (in male rat) (AOP 116)